Organism: Streptococcus pyogenes serotype M1

Sub-pathway: 5-amino-1-(5-phospho-D-ribosyl)imidazole from N(2)-formyl-N(1)-(5-phospho-D-ribosyl)glycinamide
Step 2 of 2: Phosphoribosylformylglycinamidine cyclo-ligase, gene purM (SPy_0027), UniProt Q9A1Z0, EC 6.3.3.1
  2-formamido-N(1)-(5-O-phospho-beta-D-ribosyl)acetamidine + ATP = 5-amino-1-(5-phospho-beta-D-ribosyl)imidazole + ADP + phosphate + H(+) [RHEA:23032]
  Location: Cytoplasm
  Evidence for the pathway: by sequence model

Sub-pathway: 5-amino-1-(5-phospho-D-ribosyl)imidazole-4-carboxamide from 5-amino-1-(5-phospho-D-ribosyl)imidazole-4-carboxylate
Step 1 of 2: Phosphoribosylaminoimidazole-succinocarboxamide synthase, gene purC (SPy_0024), UniProt Q9A1Z3, EC 6.3.2.6
  5-amino-1-(5-phospho-D-ribosyl)imidazole-4-carboxylate + L-aspartate + ATP = (2S)-2-[5-amino-1-(5-phospho-beta-D-ribosyl)imidazole-4-carboxamido]succinate + ADP + phosphate + 2 H(+) [RHEA:22628]
  Evidence for the pathway: by sequence model

Sub-pathway: N(1)-(5-phospho-D-ribosyl)glycinamide from 5-phospho-alpha-D-ribose 1-diphosphate
Step 2 of 2: Phosphoribosylamine--glycine ligase, gene purD (SPy_0032), UniProt Q9A1Y7, EC 6.3.4.13
  5-phospho-beta-D-ribosylamine + glycine + ATP = N(1)-(5-phospho-beta-D-ribosyl)glycinamide + ADP + phosphate + H(+) [RHEA:17453]
  Cofactors: Mg(2+), Mn(2+)
  Evidence for the pathway: by sequence model

Pathway: IMP biosynthesis via de novo pathway (purine metabolism) in Streptococcus pyogenes serotype M1.
